Organism: Homo sapiens
Source: DIANA-TarBase

Experimentally supported targets (43):
ADAMTS1, ARAP1, ARFGEF1, CAPRIN1, CBL, CCPG1, CHP1, COX4I1, CPD, CSNK1G1, DICER1, ERP29, FAM156B, GRIA3, GSR, GUCD1, HBS1L, HEATR5B, KDM5A, KIF5C, KRCC1, LRP6, LRRC3, MCM3AP, MYH10,
PDLIM5, PRPF40A, RARS1, RC3H1, RETREG1, SAMD9, SERPINA3, SLC12A8, SLC23A2, SLC25A3, SPART, SSR2, STT3B, TMEM177, USP3, WDR12, ZNF148, ZNFX1

microRNA: hsa-miR-2114-5p
